MNXR146463: TRANS-RXNAVI-26433.ce.brachyexp.CPD-9570_CPD-9570

Reaction: alpha-L-sorbopyranose [side 1] = alpha-L-sorbopyranose [side 2]
Mass and charge balanced. Transport between compartments.
Compounds:
- alpha-L-sorbopyranose (MNXM1364097; chebi:10295), C6H12O6, charge 0, SMILES OC[C@@]1(O)OC[C@H](O)[C@@H](O)[C@@H]1O

The same reaction in each source database:
- ModelSEED rxn05653 (TRANS-RXNAVI-26433.ce.brachyexp.CPD-9570_CPD-9570; L-sorbose reversible transport; Transport of sorbose): L-Sorbose [outside] = L-Sorbose [inside]
- ModelSEED rxn28581 (RXN0-1683.ce.maizeexp.CPD-9569_CPD-9569; L-sorbose reversible transport; Transport of sorbose): L-Sorbose [outside] = L-Sorbose [inside]
- ModelSEED rxn38740 (TRANS-RXNBWI-115506.cd.maizeexp.CPD-9569_CPD-9569; L-sorbose reversible transport; Transport of sorbose): L-Sorbose [inside] = L-Sorbose [outside]
- VMH SRB_Ltex: L-Sorbose [extracellular] => L-Sorbose [periplasm]
